Candidate Homo sapiens genes, from OCR of the figure and alias matching: TNF, FOS, BAX, NLRP3, RIPK1, APAF1, CASP4, CASP1, ZBP1, FADD, CASP9, CASP5, CASP3, RIPK3, CASP8, CASP7, MLKL

Caption: Different forms of programmed cell death and associated cascades. This simplified scheme describes different forms of programmed cell death and the respective key mediators [–, , ]. Pyroptosis—bacteria or bacterial components usually employ toll like receptor (TLR) signaling and recruit caspase (CASP) 4 and 5 or CASP1 via inflammasomes, including NOD-like receptor pyrin domain-containing (NLRP) 3. Caspase-driven cleavage of gasdermin D induces membrane rupture and pyroptosis. Necroptosis—DNA or RNA fragments are recognized by Z-DNA binding protein (ZBP) 1 or TLR, which signal via receptor-interacting protein kinase (RIPK) 1. Tumor necrosis factor (TNF) signaling through TNF receptor (TNFR) 1 also involves RIPK1. ZBP1 or RIPK1 activates RIPK3, resulting in recruitment and phosphorylation of mixed lineage kinase-domain-like (MLKL), which ultimately induces pore formation and necroptosis. Apoptosis—lymphocytes, natural killer (NK) cells, or DNA damage (via p53) induce B cell lymphoma (BCL) 2 associated X apoptosis regulator (BAX) or BCL2 homologous antagonist/killer (BAK). BAX and BAK permeabilize the mitochondrial membrane and consecutively released cytochrome C (CytC) binds to apoptotic protease activating factor (APAF) 1, thus forming the apoptosome which activates CASP9. CASP9 activates CASP3 and 7, thereby inducing apoptosis (intrinsic pathway). Inflammatory cells may also directly activate CASP 3 and 7. In an extrinsic apoptosis pathway, first apoptosis signal ligand (FASL) is recruited by immune cells or Fos proto-oncogene (FOS) and activates CASP8 via FAS-associated death domain (FADD). CASP8 then activates CASP 3 and 7. All three processes are closely interacting and are additionally regulated by numerous anti-apoptotic, anti-pyroptotic, and anti-necroptotic proteins not listed here. ├ inhibit / downregulate; ← activate / upregulate / employ. Illustrations: https://smart.servier.com/
Paper: More than just inflammation: Ureaplasma species induce apoptosis in human brain microvascular endothelial cells. Christine Silwedel, et al. J Neuroinflammation. 2019;16:38. PMC6374915, F1
Pathway figure: Different forms of programmed cell death and associated cascades
